Drug: Sotalol (INN)
KEGG drug D08525
Also called: Darob mite (TN)

Properties:
- Formula: C12H20N2O3S
- Exact mass: 272.1195
- Mol weight: 272.37

Efficacy:
- Antiarrhythmic, beta-Adrenergic receptor antagonist, Potassium channel blocker

Targets:
- ADRB1
- ADRB2
- KCNH2

Pathways of the targets:
- Calcium signaling pathway (hsa04020)
- Neuroactive ligand-receptor interaction (hsa04080)
- Adrenergic signaling in cardiomyocytes (hsa04261)

Class:
- Cardiovascular agent
- DG01466  Adrenergic receptor antagonist
- DG01464  beta-Adrenergic receptor antagonist (Beta blocker)
- DG01653  Antiarrhythmics
- DG01648  Class III antiarrhythmic agent

Classification:
- Anatomical Therapeutic Chemical (ATC) classification > C CARDIOVASCULAR SYSTEM > C07 BETA BLOCKING AGENTS > C07A BETA BLOCKING AGENTS > C07AA Beta blocking agents, non-selective > C07AA07 Sotalol
- Drug groups > Cardiovascular agent > DG01466  Adrenergic receptor antagonist > DG01464  beta-Adrenergic receptor antagonist (Beta blocker) > DG00307  Sotalol
- Drug groups > Cardiovascular agent > DG01653  Antiarrhythmics > DG01648  Class III antiarrhythmic agent > DG00307  Sotalol
- Target-based classification of drugs > G Protein-coupled receptors > Rhodopsin family > Adrenaline > ADRB1
- Target-based classification of drugs > G Protein-coupled receptors > Rhodopsin family > Adrenaline > ADRB2
- Target-based classification of drugs > Ion channels > Voltage-gated ion channels > Potassium channels > KCNH2

Comment:
- Class III antiarrhythmic agent
- Same as: C07309
- ATC code: C07AA07
- Chemical structure group: DG00307
- Product (DG00307): D01026<JP/US>

Cross-references:
- CAS: 3930-20-9
- PubChem: 96025210
- LigandBox: D08525
- NIKKAJI: J10.583J
